A model of how bacterial pathogens may use the TIR-like proteins to inhibit NFKB signaling in infected cells
Characterization of a TIR-like protein from Paracoccus denitrificans. Lieh Yoon Low, et al. Biochem Biophys Res Commun. ;356(2):481-486. PMC1880877, Figure 4

A model of how bacterial pathogens may use the TIR-like proteins to inhibit NFκB signaling in infected cells. Top panel: a simplified depiction of the Toll-like receptor signaling pathway with a productive receptor-adaptor TIR-TIR interaction. Bottom panel: the presence of bacterial TLPs, prevents the inflammatory signal to proceed by the formation of a bacterial-host TIR-TIR interaction. Legend: PAMP, pathogen-associated molecular patterns; TIR, Toll/IL-1 receptor/plant Resistance domain; DD, death domain; CC, coiled-coil.

Text mining of the figure suggests these Homo sapiens genes: NFKB2, MYD88, REL, RELA, NFKB1, RELB
